HOXA-AS2 (Homo sapiens): relations recorded in Comparative Toxicogenomics Database
This database curates links between chemicals and genes. Its gene-to-gene pairs are inferred by rule, often only because both genes are linked to the same chemical, so the cited papers may not show a direct effect.

HOXA-AS2 changes the state of CASP3 [PMID 32048402]; CASP9 [PMID 32048402]; NFKBIA [PMID 32048402]; RELA [PMID 32048402].
HOXA-AS2 controls expression of CTNNB1 [PMID 32048402]; IL1B [PMID 32048402]; IL6 [PMID 32048402]; TNF [PMID 32048402]; WNT3A [PMID 32048402]; WNT5A [PMID 32048402].
HOXA-AS2 is affected by 2,3,7,8-tetrachlorodibenzodioxine [PMID 21632981]; belinostat [PMID 27188386]; benzo[a]pyrene [PMID 32234424]; butanal [PMID 26079696]; formaldehyde [PMID 27664576]; malathion [PMID 37047231]; permethrin [PMID 37047231]; sodium arsenite [PMID 29301061]; triclosan [PMID 30510588]; vorinostat [PMID 27188386]; zoledronic acid [PMID 24714768].